Possible Homo sapiens genes, matched automatically to the figure's text: HCP5, GRB2, IRS1, RHEB, GSK3B, TSC2, TSC1, MTOR, PDE4A, PTCSC1, PTEN
Possible Mus musculus genes, matched automatically to the figure's text: ras, Grb2, Irs1, Rheb, Tsc2, Tsc1, Mtor, Pde4a, Pten

Caption: Interaction of lncRNAs with PI3K/Akt/mTOR pathway in ESCC. Long non-coding RNA Papillary Thyroid Carcinoma Susceptibility Candidate 1 (PTCSC1) upregulates the p85 subunit and thus phosphorylate the Akt and increases the mechanistic target of rapamycin kinase (mTOR) levels followed by an increase in phosphodiesterase 4A (PDE4A) expression. At the same time, lncRNA HCP5 acts on the PDE4A and further increases its level, enhancing the cell proliferation, angiogenesis, migration, and invasion of ESCC cells. This illustration was created using resources available at www.biorender.com (accessed on 25 September 2021).
Paper: A Pleiotropic Role of Long Non-Coding RNAs in the Modulation of Wnt/β-Catenin and PI3K/Akt/mTOR Signaling Pathways in Esophageal Squamous Cell Carcinoma: Implication in Chemotherapeutic Drug Response. Uttam Sharma, et al. Curr Oncol. 2022 Apr;29(4):2326-2349. PMC9031703, F6
Pathway figure: Pleiotropic Role of Long Non-Coding RNAs in the Modulation of Wnt/Beta-Catenin and PI3K/Akt/mTOR Signaling Pathways in Esophageal Squamous Cell Carcinoma: Implication in Chemotherapeutic Drug Response
